RHEA:87087: Hydrolases; Acting on ester bonds; Carboxylic ester hydrolases

Enzyme classification: EC 3.1.1.126, Hydrolases; Acting on ester bonds; Carboxylic ester hydrolases
Equation: L-galactono-1,5-lactone + H2O = L-galactonate + H(+)
Left side:
- L-galactono-1,5-lactone: CHEBI:182410; formula C6H10O6, charge 0; SMILES O=C1O[C@@H](CO)[C@@H](O)[C@@H](O)[C@@H]1O
- H2O [water]: CHEBI:15377; formula H2O, charge 0; SMILES O
Right side:
- L-galactonate: CHEBI:53071; formula C6H11O7, charge -1; SMILES O=C([O-])[C@@H](O)[C@H](O)[C@H](O)[C@@H](O)CO
- H(+) [hydron]: CHEBI:15378; formula H, charge 1; SMILES [H+]
Reaction SMILES (left to right): O=C1O[C@@H](CO)[C@@H](O)[C@@H](O)[C@@H]1O.[H]O[H]>>O=C([O-])[C@@H](O)[C@H](O)[C@H](O)[C@@H](O)CO.[H+]
Status: approved, chemically balanced.
Cross-references: MetaCyc RXN-17749

Enzymes curated in Swiss-Prot (1 proteins, 1 organisms):
- Phocaeicola vulgatus (strain ATCC 8482 / DSM 1447 / JCM 5826 / CCUG 4940 / NBRC 14291 / NCTC 11154) (Bacteroides vulgatus): lgaB, L-galactono-1,5-lactonase (A6KWY3; physiological direction left-to-right; experimental; PMID:24963813)

Literature: PMID:24963813
